MNXR110774: bromobenzene,NADPH:oxygen oxidoreductase (RH-hydroxylating or -epoxidizing)

Reaction: H(+) (MNXM1) + bromobenzene (MNXM7135) + O2 (MNXM735438) + NADPH (MNXM738702) = Bromobenzene-3,4-oxide (MNXM4494) + NADP(+) (MNXM5) + H2O (WATER)
Mass and charge balanced.
Compounds:
- H(+) (MNXM1; mnx:PROTON), H, charge 1, SMILES [H+]
- bromobenzene (MNXM7135; chebi:3179), C6H5Br, charge 0, SMILES BrC1=CC=CC=C1
- O2 (MNXM735438; chebi:15379), O2, charge 0, SMILES O=O
- NADPH (MNXM738702; chebi:57783), C21H26N7O17P3, charge -4, SMILES NC(=O)C1=CN([C@@H]2O[C@H](COP(=O)([O-])OP(=O)([O-])OC[C@H]3O[C@@H](N4C=NC5=C4N=CN=C5N)[C@H](OP(=O)([O-])[O-])[C@@H]3O)[C@@H](O)[C@H]2O)C=CC1
- Bromobenzene-3,4-oxide (MNXM4494; chebi:34589), C6H5BrO, charge 0, SMILES BrC1=CC2OC2C=C1
- NADP(+) (MNXM5; chebi:58349), C21H25N7O17P3, charge -3, SMILES NC(=O)C1=CC=C[N+]([C@@H]2O[C@H](COP(=O)([O-])OP(=O)([O-])OC[C@H]3O[C@@H](N4C=NC5=C4N=CN=C5N)[C@H](OP(=O)([O-])[O-])[C@@H]3O)[C@@H](O)[C@H]2O)=C1
- H2O (WATER; mnx:WATER), H2O, charge 0, SMILES [H]O[H]
EC numbers: 1.14.14.-; 1.14.14.1 (unspecific monooxygenase)

The same reaction in each source database:
- KEGG R07066 (bromobenzene,NADPH:oxygen oxidoreductase (RH-hydroxylating or -epoxidizing)): Bromobenzene + NADPH + Oxygen + H+ <=> Bromobenzene-3,4-oxide + NADP+ + H2O
- ModelSEED rxn04869 (bromobenzene, NADPH:oxygen oxidoreductase (RH-hydroxylating or -epoxidizing); -epoxidizing); Bromobenzene, NADPH:oxygen oxidoreductase (RH-hydroxylating or; R07066): NADPH + O2 + H+ + Bromobenzene = H2O + NADP + Bromobenzene-3,4-oxide
- VMH HMR_7040: O2 + h + Nicotinamide adenine dinucleotide phosphate - reduced + Bromobenzene => Water + Nicotinamide adenine dinucleotide phosphate + Bromobenzene-3,4-Oxide
